KRTAP6-1
Organism: Homo sapiens
Identifier: Q3LI64
Protein name: Keratin-associated protein 6-1

Regulation collected from pathway and interaction resources:
Binding partners, no direction known: PLSCR4 [HuRI, IntAct; PMID 32296183]; TRIP13 [HuRI, IntAct; PMID 32296183]

Intercellular roles and location: intracellular